MNXR157606: Galactolipid galactosyltransferase(20:5(5Z,8Z,11Z,14Z,17Z)/16:1(9Z))

Reaction: 1,2-Diacyl-sn-glycerol(20:5(5Z,8Z,11Z,14Z,17Z)/16:0) + Digalactosyl-diacylglycerol(20:5(5Z,8Z,11Z,14Z,17Z)/16:1(9Z)) = 1,2-Diacyl-3-O-galactosyl-sn-glycerol(20:5(5Z,8Z,11Z,14Z,17Z)/16:0) + 1,2-Diacyl-3-O-galactosyl-sn-glycerol(20:5(5Z,8Z,11Z,14Z,17Z)/16:1(9Z))
Not balanced or not checked.
Compounds:
- 1,2-Diacyl-sn-glycerol(20:5(5Z,8Z,11Z,14Z,17Z)/16:0) (MNXM1091563; biggM:12dgr205n3160)
- Digalactosyl-diacylglycerol(20:5(5Z,8Z,11Z,14Z,17Z)/16:1(9Z)) (MNXM1092845; biggM:dgdg205n31619Z)
- 1,2-Diacyl-3-O-galactosyl-sn-glycerol(20:5(5Z,8Z,11Z,14Z,17Z)/16:0) (MNXM1093377; biggM:mgdg205n3160)
- 1,2-Diacyl-3-O-galactosyl-sn-glycerol(20:5(5Z,8Z,11Z,14Z,17Z)/16:1(9Z)) (MNXM1093378; biggM:mgdg205n31619Z)

The same reaction in each source database:
- BiGG GGGT_EPA_HDE_7_h (Galactolipid galactosyltransferase(20:5(5Z,8Z,11Z,14Z,17Z)/16:1(9Z))): 1,2-Diacyl-sn-glycerol(20:5(5Z,8Z,11Z,14Z,17Z)/16:0) + Digalactosyl-diacylglycerol(20:5(5Z,8Z,11Z,14Z,17Z)/16:1(9Z)) = 1,2-Diacyl-3-O-galactosyl-sn-glycerol(20:5(5Z,8Z,11Z,14Z,17Z)/16:0) + 1,2-Diacyl-3-O-galactosyl-sn-glycerol(20:5(5Z,8Z,11Z,14Z,17Z)/16:1(9Z))
